MNXR199136: reaction in the MetaNetX namespace

Reaction: (S)-2-amino-6-oxohexanoate (MNXM1364547) = L-2-aminoadipate (MNXM1368894)
Not balanced or not checked.

The same reaction in each source database:
- KEGG R13037: L-2-Aminoadipate 6-semialdehyde <=> L-2-Aminoadipate
